MNXR177085: RXN-8121.c

Reaction: p-(beta-aminoethyl)phenoxy-methyl-2-(aminomethyl)furan (MNXM588611) + L-glutamate (MNXM741173) = (4-{4-[2-(gamma-L-glutamylamino)ethyl]phenoxymethyl}furan-2-yl)methanamine (MNXM726027) + H2O (WATER)
Mass and charge balanced.
Compounds:
- p-(beta-aminoethyl)phenoxy-methyl-2-(aminomethyl)furan (MNXM588611; seedM:cpd24819), C14H20N2O2, charge 2, SMILES [NH3+]CCC1=CC=C(OCC2=COC(C[NH3+])=C2)C=C1
- L-glutamate (MNXM741173; chebi:29985), C5H8NO4, charge -1, SMILES [NH3+][C@@H](CCC(=O)[O-])C(=O)[O-]
- (4-{4-[2-(gamma-L-glutamylamino)ethyl]phenoxymethyl}furan-2-yl)methanamine (MNXM726027; chebi:88055), C19H26N3O5, charge 1, SMILES [NH3+]CC1=CC(COC2=CC=C(CCNC(=O)CC[C@H]([NH3+])C(=O)[O-])C=C2)=CO1
- H2O (WATER; mnx:WATER), H2O, charge 0, SMILES [H]O[H]

The same reaction in each source database:
- ModelSEED rxn24632 (RXN-8121.c): L-Glutamate + p-(beta-aminoethyl)phenoxy-methyl-2-(aminomethyl)furan = H2O + 4-[N-gamma-L-glutamyl-)-p-(beta-aminoethyl)phenoxy-methyl]-2-(aminomethyl)furan
